ModE2 - Rhodobacterales
Rhodobacterales, RegPrecise 3

Biological process: Molybdenum homeostasis
Effector: Molybdate
Regulator family: ModE
Regulator type: Transcription factor
Regulation mode: repressor (activator)
Genomes: Silicibacter pomeroyi DSS-3 (3 genes); Roseovarius sp. 217 (3 genes); Rhodobacterales bacterium HTCC2654 (3 genes); Paracoccus denitrificans PD1222 (3 genes)
Most common sites: GATATGTTTCAGTGAACATATC, GATATTTCCGCCCAGACATATC, GATGTATCTGAGTGAACATAAC, GTTATGTCCGTTTGAACATAAT

Regulated gene orthologs, most conserved first:
- modB (Molybdate ABC transporter, permease protein): 4 of 4 genomes (SPO0698, ROS217_12641, RB2654_14135, Pden_2666)
- modA (Molybdenum ABC transporter, periplasmic molybdenum-binding protein ModA (TC 3.A.1.8.1)): 1 of 4 genomes (SPO0699)
- modC (Molybdenum transport ATP-binding protein ModC (TC 3.A.1.8.1)): 1 of 4 genomes (SPO0697)
